One subsystem of iG2583_1286, a genome-scale metabolic model of Escherichia coli O55:H7 str. CB9615: 5 reactions and 2 genes.

1. Aminoimidazole riboside facilitated transport periplasm
   Aminoimidazole-riboside [periplasm] <-> Aminoimidazole-riboside [cytosol]

2. L cystine uptake via ABC system periplasm, EC 3.6.3.21
   ATP [cytosol] + L Cystine [periplasm] + H2O [cytosol] -> ADP [cytosol] + L Cystine [cytosol] + H+ [cytosol] + Phosphate [cytosol]

3. Tartrate facilitated transport periplasm
   L-tartrate [periplasm] <-> L-tartrate [cytosol]

4. Oxaloacetate transport via proton symport 2 H  periplasm
   2 H+ [periplasm] + Oxaloacetate [periplasm] -> 2 H+ [cytosol] + Oxaloacetate [cytosol]
   Genes: dctA [G2583_4264]

5. 4 hydroxyphenylacetate transport in via proton symport periplasm
   4-Hydroxyphenylacetate [periplasm] + H+ [periplasm] -> 4-Hydroxyphenylacetate [cytosol] + H+ [cytosol]
   Genes: yfaV [G2583_2786]

Subsystem: Transport Inner Membrane